Organism: Mus musculus
Source: CORUM 5.0

Subunits:
- Icos
- Pik3cd
- Pik3r2

Complex: Icos-Pik3cd-Pik3r2 complex